EC 4.1.2.10, (R)-mandelonitrile lyase (SABIO-RK enzyme)
Other names: oxynitrilase; D-oxynitrilase; (R)-mandelonitrile benzaldehyde-lyase (cyanide-forming); (R)-oxynitrilase; D-alpha-hydroxynitrile lyase; mandelonitrile benzaldehyde-lyase; PaHNL; AtHNL; PhaMDL; (R)-HNL; (R)-PeHNL; (R)-hydroxynitrile lyase; R-selective hydroxynitrile lyase; R-selective HNL; (R)-(+)-mandelonitrile lyase
Class: Lyases > Carbon-carbon lyases > Aldehyde-lyases

Reactions measured:
- Cyanohydrin <-> Aldehyde + Cyanide
- Mandelonitrile <-> Benzaldehyde + Cyanide
- Cyanohydrin <-> Cyanide + Ketone
- Cyanide + p-Anisaldehyde <-> (2R)-Hydroxy-2-(4-methoxyphenyl)acetonitrile
- Benzaldehyde + Cyanide <-> (R)-Mandelonitrile
- Cyanide + 2-Thiophenaldehyde <-> (2S)-Hydroxy-2-(thiophen-2-yl)acetonitrile
- Cyanide + 2-Naphthaldehyde <-> (2R)-Hydroxy-2-(naphthalen-2-yl)acetonitrile
- Cyanide + Piperonal <-> 2-(Benzo[d][1,3]dioxol-6-yl)-2(R)-hydroxyacetonitrile
- Propanal + Cyanide <-> (R)-2-Hydroxybutanenitrile
- Cyanide + 2-Methylpropanal <-> (R)-2-Hydroxy-3-methylbutanenitrile
- Cyanide + 2,2-Dimethylpropanal <-> (R)-2-Hydroxy-3,3-dimethylbutanenitrile